# CETN2-RAD23B-XPC complex

Organism: Homo sapiens
Source: CORUM
Cell line: HeLa cells
Purification: coimmunoprecipitation; cosedimentation through density gradient; ion exchange chromatography
Reference: PMID 11279143

CETN2 interacts directly with XPC, and, in cooperation with RAD23B, stabilizes XPC, which stimulates XPC nucleotide excision repair activity in vitro.

Subunits (3):
- CETN2 (centrin 2): Centrin-2
- RAD23B (RAD23 nucleotide excision repair protein B): UV excision repair protein RAD23 homolog B
- XPC (XPC complex subunit, DNA damage recognition and repair factor): DNA repair protein complementing XP-C cells

Synonyms: CEN2-HR23B-XPC complex
Functions: nucleus; nucleotide-excision repair
